MNXR162408: Spontaneous conversion of glucuronide to lactone form of pitavastatin in hepatocytes

Reaction: 2 D-glucuronate (MNXM1105765) + 2 H(+) (MNXM1) + Pitavastatin-lactone (MNXM744867) = Pitavastatin-glucuronide (MNXM744866)
Mass and charge balanced.
Compounds:
- D-glucuronate (MNXM1105765; chebi:58720), C6H9O7, charge -1, SMILES O=C([O-])[C@H]1OC(O)[C@H](O)[C@@H](O)[C@@H]1O
- H(+) (MNXM1; mnx:PROTON), H, charge 1, SMILES [H+]
- Pitavastatin-lactone (MNXM744867; biggM:ptvstlac), C50H42CaF2N2O6, charge 0, SMILES O=C1CC([O-])CC(/C=C/C2=C(C3=CC=C(F)C=C3)C3=CC=CC=C3N=C2C2CC2)O1.O=C1CC([O-])CC(/C=C/C2=C(C3=CC=C(F)C=C3)C3=CC=CC=C3N=C2C2CC2)O1.[Ca+2]
- Pitavastatin-glucuronide (MNXM744866; biggM:ptvstgluc), C62H62CaF2N2O20, charge 0, SMILES O=C(CC(O)CC(O)/C=C/C1=C(C2=CC=C(F)C=C2)C2=CC=CC=C2N=C1C1CC1)OC1OC(C(=O)O[Ca]OC(=O)C2OC(OC(=O)CC(O)CC(O)/C=C/C3=C(C4=CC=C(F)C=C4)C4=CC=CC=C4N=C3C3CC3)C(O)C(O)C2O)C(O)C(O)C1O

The same reaction in each source database:
- BiGG PTVSTLAChc (Spontaneous conversion of glucuronide to lactone form of pitavastatin in hepatocytes): 2 D-Glucuronate + Pitavastatin-lactone = Pitavastatin-glucuronide
